# [citrate-(pro-3S)-lyase](acetyl-form) hydrolase
KEGG reaction R04450

[Equation]
Acetyl-[citrate (pro-3S)-lyase] + H2O <=> Holo-[citrate (pro-3S)-lyase] + Acetate

[Compounds]
  H2O (C00001, H2O)
  Acetate (C00033, C2H4O2)
  Holo-[citrate (pro-3S)-lyase] (C04298, HSR)
  Acetyl-[citrate (pro-3S)-lyase] (C04334, C2H3OSR)

[Substrate-product pairs]
  Acetate / Acetyl-[citrate (pro-3S)-lyase] (RC00012)
  Holo-[citrate (pro-3S)-lyase] / Acetyl-[citrate (pro-3S)-lyase] (RC00039)

[Enzymes]
  citrate-lyase deacetylase (EC 3.1.2.16)

[Cross-references]
  RHEA: 13660
